GGT5: pathway-derived functional interactions
Reactome functional interaction network. Organism: Homo sapiens.

GGT5 is acted on by [expression control] FOS.